An active form of vitamin D, calcitriol, directly enhances the expression of Rspo2 by binding to the vitamin D receptor (VDR)
Calcitriol ameliorates motor deficits and prolongs survival of Chrne-deficient mouse, a model for congenital myasthenic syndrome, by inducing Rspo2. Bisei Ohkawara, et al. Neurotherapeutics. 2024 Mar;21(2). PMC10963930, F0

An active form of vitamin D, calcitriol, directly enhances the expression of Rspo2 by binding to the vitamin D receptor (VDR). Rspo2 binds to Lgr5 and enhances the agrin-LRP4-MuSK signaling pathway to facilitate the clustering of acetylcholine receptor (AChR) clusters. Calcitriol markedly increases synaptic vesicles likely via Rspo2. Rspo2 also indirectly enhances the expressions of Rapsn and Dups6 to facilitate AChR clustering. Solid and broken lines indicate direct and indirect effects, respectively

Automatic matches of the figure's words to Homo sapiens gene names (unchecked): VDR, LGR5, LRP4, MUSK, RAPSN, RSPO2
